(S,S)-drim-8-en-11-yl diphosphate + D-mannitol = sporulositol A + diphosphate
Rhea reaction RHEA:82587

Left side:
- (S,S)-drim-8-en-11-yl diphosphate [(S,S)-drim-8-en-11-yl diphosphate(3−)]: CHEBI:231796; formula C15H25O7P2, charge -3; SMILES CC1=C(COP(=O)([O-])OP(=O)([O-])[O-])[C@@]2(C)CCCC(C)(C)[C@@H]2CC1
- D-mannitol: CHEBI:16899; formula C6H14O6, charge 0; SMILES OC[C@@H](O)[C@@H](O)[C@H](O)[C@H](O)CO
Right side:
- sporulositol A: CHEBI:206556; formula C21H38O6, charge 0; SMILES CC1=C(CO[C@@H]([C@H](O)[C@H](O)CO)[C@H](O)CO)[C@@]2(C)CCCC(C)(C)[C@@H]2CC1
- diphosphate [diphosphate(3−)]: CHEBI:33019; formula HO7P2, charge -3; SMILES O=P([O-])([O-])OP(=O)([O-])O
Reaction SMILES (left to right): [H][C@@]12CCC(C)=C(COP(=O)([O-])OP(=O)([O-])[O-])[C@@]1(C)CCCC2(C)C.OC[C@@H](O)[C@@H](O)[C@H](O)[C@H](O)CO>>CC1=C(CO[C@@H]([C@H](O)[C@H](O)CO)[C@H](O)CO)[C@@]2(C)CCCC(C)(C)[C@@H]2CC1.O=P([O-])([O-])OP(=O)([O-])O
Status: approved, chemically balanced.

Enzymes curated in Swiss-Prot (1 proteins, 1 organisms):
- Viridothelium virens (Speckled blister lichen) (Trypethelium virens): vviA, Prenyltransferase vviA (A0A6A6H402; physiological direction left-to-right; experimental; PMID:39310987)

Literature: PMID:39310987
